Organism: Treponema denticola (strain ATCC 35405 / DSM 14222 / CIP 103919 / JCM 8153 / KCTC 15104)

Member: S-adenosylmethionine:tRNA ribosyltransferase-isomerase, gene queA (TDE_2451), UniProt Q73JQ7, EC 2.4.99.17
  7-aminomethyl-7-carbaguanosine(34) in tRNA + S-adenosyl-L-methionine = epoxyqueuosine(34) in tRNA + adenine + L-methionine + 2 H(+) [RHEA:32155]
  Location: Cytoplasm
  Function: Transfers and isomerizes the ribose moiety from AdoMet to the 7-aminomethyl group of 7-deazaguanine (preQ1-tRNA) to give epoxyqueuosine (oQ-tRNA).
  Evidence for the pathway: by sequence model
Member: Queuine tRNA-ribosyltransferase, gene tgt (TDE_0438), UniProt Q73QK5, EC 2.4.2.29
  7-aminomethyl-7-carbaguanine + guanosine(34) in tRNA = 7-aminomethyl-7-carbaguanosine(34) in tRNA + guanine [RHEA:24104]
  Cofactors: Zn(2+)
  Evidence for the pathway: by sequence model

Pathway: tRNA-queuosine biosynthesis (trna modification) in Treponema denticola (strain ATCC 35405 / DSM 14222 / CIP 103919 / JCM 8153 / KCTC 15104).
